tnfsf18 (ZFIN:ZDB-GENE-101109-1)
GO-CAM causal activity model. Organism: Danio rerio.

Annotated activities:
- tnfsf18 acts causally upstream of or within epiboly involved in gastrulation with mouth forming second [PMID 19598108]
- tnfsf18 acts causally upstream of or within positive regulation of receptor signaling pathway via JAK-STAT [PMID 19598108]